LPAR3 (lysophosphatidic acid receptor 3)
Signalling relations curated in SPIKE. Organism: Homo sapiens.

Member of: Rhodopsin-alpha (family)